SBML model, repository LindaKhodja/H5N1_MetabolicAnalysis: Influenza Infection (part 1 of 4)

Organism: Homo sapiens
Publication: PMID 0
Annotated as: Reactome R-HSA-168255, GO:0019058

For centuries influenza epidemics have plagued man; with influenza probably being the disease described by Hippocrates in 412 BC. Today it remains a major cause of morbidity and mortality worldwide with large segments of the human population affected every year. Many animal species can be infected by influenza viruses, often with catastrophic consequences. An influenza pandemic is a continuing global level threat. The 1918 influenza pandemic is a modern example of how devastating such an event could be with an estimated 50 million deaths worldwide. Influenza viruses belong to the family of Orthomyxoviridae; viruses with segmented RNA genomes that are negative sense and single-stranded (Baltimore 1971). Influenza virus strains are named according to their type (A, B, or C), the species from which the virus was isolated (omitted if human), location of isolate, the number of the isolate, the year of isolation, and in the case of influenza A viruses, the hemagglutinin (H) and neuraminidase (N) subtype. For example, the virus of H5N1 subtype isolated from chickens in Hong Kong in 1997 is: influenza A/chicken/Hong Kong/220/97(H5N1) virus. Currently 16 different hemagglutinin (H1 to H16) subtypes and 9 different neuraminidase (N1 to N9) subtypes are known for influenza A viruses. Most human disease is due to influenza viruses of the A type. The events of influenza infection have been annotated in Reactome primarily use protein and genome references to the Influenza A virus A/Puerto Rico/8/1934 H1N1 strain. The influenza virus particle initially associates with a human host cell by binding to sialic acid receptors on the host cell surface. Sialic acids are found on many vertebrate cells and numerous viruses make use of this ubiquitous receptor. The bound virus is endocytosed by one of four distinct mechanisms. Once endocytosed the low endosomal pH sets in motion a number of steps that lead to viral membrane fusion mediated by the viral hemagglutinin (HA) protein, and the eventual release of the uncoated viral ribonucleoprotein complex into the cytosol of the host cell. The ribonucleoprotein complex is transported through the nuclear pore into the nucleus. Once in the nucleus, the incoming negative-sense viral RNA (vRNA) is transcribed into messenger RNA (mRNA) by a primer-dependent mechanism. Replication occurs via a two step process. A full-length complementary RNA (cRNA), a positive-sense copy of the vRNA, is first made and this in turn is used as a template to produce more vRNA. The viral proteins are expressed and processed and eventually assemble with vRNAs at what will become the budding sites on the host cell membrane. The viral protein and ribonucleoprotein complexes are assembled into complete viral particles and bud from the host cell, enveloped in the host cell's membrane. Infection of a human host cell with influenza virus triggers an array of defensive host processes. This coevolution has driven the development of host processes that interfere with viral replication, notably the production of type I interferon. At the some time the virus counters these responses with the viral NS1 protein playing a central role in the viral response to the host cells defense.

Compartments: endoplasmic reticulum membrane GO:0005789; nucleoplasm GO:0005654; Golgi membrane GO:0000139; endocytic vesicle membrane GO:0030666; cytosol GO:0005829; plasma membrane GO:0005886; endoplasmic reticulum lumen GO:0005788; mitochondrial inner membrane GO:0005743; extracellular region GO:0005576; endosome lumen GO:0031904; mitochondrial intermembrane space GO:0005758; nuclear envelope GO:0005635

Species
- Glycosylated NA Tetramer [endoplasmic reticulum membrane]: symbol species_195775; Reactome R-FLU-195775; UniProt P03468 NA. Derived from a Reactome Complex. Here is Reactomes nested structure for this complex: (4xP03468). Reactome uses a nested structure for complexes, which cannot be fully represented in SBML Level 3 Version 1 core
- Influenza cRNA (complete) [nucleoplasm]: symbol species_192638; Reactome R-ALL-192638. Derived from a Reactome OtherEntity. Entities that we are unable or unwilling to describe in chemical detail and cannot be put in any other class. Can be used to represent complex structures in the cell that take part in a reaction but which we cannot or do not want to define molecularly, e.g. cell membrane, Holliday structure
- CPSF4 [nucleoplasm]: symbol species_169104; UniProt O95639 CPSF4; Reactome R-HSA-169104; Reactome R-MMU-169104; Reactome R-RNO-169104; Reactome R-CFA-169104; Reactome R-BTA-169104; Reactome R-SSC-169104; Reactome R-DRE-169104. Derived from a Reactome EntityWithAccessionedSequence. This is a protein
- NS1 mRNA [nucleoplasm]: symbol species_192982; Reactome R-FLU-192982. Derived from a Reactome EntityWithAccessionedSequence. This is a protein
- Glycosylated, palmitylated and folded HA trimer [Golgi membrane]: symbol species_195725; Reactome R-FLU-195725; UniProt P03452 HA. Derived from a Reactome Complex. Here is Reactomes nested structure for this complex: (3xP03452). Reactome uses a nested structure for complexes, which cannot be fully represented in SBML Level 3 Version 1 core
- Gycosylated NA Tetramer:Lipid Raft [Golgi membrane]: symbol species_195736; Reactome R-FLU-195736; UniProt P03468 NA. Derived from a Reactome Complex. Here is Reactomes nested structure for this complex: (4xP03468). Reactome uses a nested structure for complexes, which cannot be fully represented in SBML Level 3 Version 1 core
- SA [endocytic vesicle membrane]: symbol species_189161; CHEBI:26667; Reactome R-ALL-189161. Derived from a Reactome SimpleEntity. This is a small compound
- PABPN1 [nucleoplasm]: symbol species_72008; UniProt Q86U42 PABPN1; Reactome R-HSA-72008; Reactome R-MMU-72008; Reactome R-RNO-72008; Reactome R-CFA-72008; Reactome R-BTA-72008; Reactome R-BTA-72008-2; Reactome R-BTA-72008-3. Derived from a Reactome EntityWithAccessionedSequence. This is a protein
- viral mRNA [nucleoplasm]: symbol species_192988; Reactome R-FLU-192988. Derived from a Reactome DefinedSet. This is a list of alternative entities, any of which can perform the given function
- Segment 4 RNP [cytosol]: symbol species_195942; Reactome R-FLU-195942; UniProt P03508 NS; UniProt P03431 PB1; UniProt P03433 PA; UniProt P03485 M; UniProt P03466 NP; UniProt P03428 PB2. Derived from a Reactome Complex. Here is Reactomes nested structure for this complex: (P03508, P03431, AF389118, P03433, P03485, 3xP03466, P03428). Reactome uses a nested structure for complexes, which cannot be fully represented in SBML Level 3 Version 1 core
- vRNP Export Complex [nucleoplasm]: symbol species_192667; Reactome R-HSA-192667; UniProt O14980 XPO1; UniProt P03433 PA; UniProt P03466 NP; UniProt P03508 NS; UniProt P03431 PB1; UniProt P03485 M; UniProt P03428 PB2. Derived from a Reactome Complex. Here is Reactomes nested structure for this complex: (AF389116, AF389115, AF389122, AF389121, AF389120, AF389118, O14980, 8xP03433, 24xP03466, 8xP03508, AF389117, AF389119, 8xP03431, 8xP03485, 8xP03428). Reactome uses a nested structure for complexes, which cannot be fully represented in SBML Level 3 Version 1 core
- M1 [plasma membrane]: symbol species_195782; UniProt P03485 M; Reactome R-FLU-195782. Derived from a Reactome EntityWithAccessionedSequence. This is a protein
- NS2 mRNA [nucleoplasm]: symbol species_192966; Reactome R-FLU-192966. Derived from a Reactome EntityWithAccessionedSequence. This is a protein
- Sialic Acid Bound Influenza A Viral Particle [plasma membrane] [plasma membrane]: symbol species_195945; Reactome R-FLU-195945; UniProt P06821 M; UniProt P03468 NA; UniProt P03433 PA; UniProt P03466 NP; CHEBI:26667; UniProt P03452 HA; UniProt P03508 NS. Derived from a Reactome Complex. Here is Reactomes nested structure for this complex: (240xP06821, AF389116, AF389115, AF389122, 400xP03468, AF389121, AF389120, AF389118, 45xP03433, 1000xP03466, 26667, 1500xP03452, 165xP03508, AF389117, AF389119, 45xP03431, 3000xP03485, 45xP03428). Reactome uses a nested structure for complexes, which cannot be fully represented in SBML Level 3 Version 1 core
- M2 Tetramer [Golgi membrane]: symbol species_195727; Reactome R-FLU-195727; UniProt P06821 M. Derived from a Reactome Complex. Here is Reactomes nested structure for this complex: (4xP06821). Reactome uses a nested structure for complexes, which cannot be fully represented in SBML Level 3 Version 1 core
- Viral Proteins [endoplasmic reticulum membrane] [endoplasmic reticulum membrane]: symbol species_192631; Reactome R-FLU-192631; UniProt P06821 M; UniProt P03508 NS; UniProt P03431 PB1; UniProt P03496 NS; UniProt P03433 PA; UniProt P03466 NP; UniProt P03485 M. Derived from a Reactome Complex. Here is Reactomes nested structure for this complex: (P06821, P03508, P03431, P03496, P03433, P03466, P03485, P03428). Reactome uses a nested structure for complexes, which cannot be fully represented in SBML Level 3 Version 1 core
- NS1 homodimer:Importin [nucleoplasm]: symbol species_1176067; Reactome R-HSA-1176067; UniProt O15131 KPNA5; UniProt P52294 KPNA1; UniProt P03496 NS; UniProt O00629 KPNA4; UniProt P52292 KPNA2; UniProt A9QM74 KPNA7; UniProt O00505 KPNA3. Derived from a Reactome Complex. Here is Reactomes nested structure for this complex: (O15131, P52294, 2xP03496, O00629, P52292, A9QM74, O00505, Q14974). Reactome uses a nested structure for complexes, which cannot be fully represented in SBML Level 3 Version 1 core
- M1 [cytosol]: symbol species_169073; UniProt P03485 M; Reactome R-FLU-169073. Derived from a Reactome EntityWithAccessionedSequence. This is a protein
- 80S ribosome [cytosol]: symbol species_72500; Reactome R-HSA-72500; UniProt P49207 RPL34; UniProt Q92901 RPL3L; UniProt P62266 RPS23; UniProt P32969 RPL9; UniProt P61927 RPL37; UniProt P62979 RPS27A; UniProt P42766 RPL35. Derived from a Reactome Complex. Here is Reactomes nested structure for this complex: (P49207, Q92901, P62266, P32969, V00589, P61927, P62979, J01866, P42766, P22090, P62841, P62277, P62891, P35268, P62263, Q9UNX3, P05387, P83881, P47914, Q07020, P62249, M11167, P62829, P62424, P62917, P08865, P18621, P39023, P62888, X03205, P62753, P83731, P18077, P62273, P25398, P46778, P62861, P62750, P36578, P61313, P40429, P23396, P62701, Q96EH5, P30050, P62851, P61513, P62910, P05386, P62854, P63173, Q969Q0, P46776, P60866, P46783, P62269, P05388, P62899, Q96L21, P62987, P46779, P62081, P61247, P27635, P
- KPNA1 [cytosol]: symbol species_180612; UniProt P52294 KPNA1; Reactome R-HSA-180612; Reactome R-MMU-180612; Reactome R-RNO-180612; Reactome R-CFA-180612; Reactome R-BTA-180612; Reactome R-SSC-180612; Reactome R-XTR-180612. Derived from a Reactome EntityWithAccessionedSequence. This is a protein
- Crm1:Ran GTPase:GDP [cytosol]: symbol species_165538; Reactome R-HSA-165538; UniProt P62826 RAN; CHEBI:58189; UniProt O14980 XPO1. Derived from a Reactome Complex. Here is Reactomes nested structure for this complex: (P62826, 58189, O14980). Reactome uses a nested structure for complexes, which cannot be fully represented in SBML Level 3 Version 1 core
- CALR [endoplasmic reticulum lumen]: symbol species_195905; UniProt P27797 CALR; Reactome R-HSA-195905; Reactome R-MMU-195905; Reactome R-RNO-195905; Reactome R-CFA-195905; Reactome R-BTA-195905; Reactome R-SSC-195905; Reactome R-DRE-195905. Derived from a Reactome EntityWithAccessionedSequence. This is a protein
- XPO1 [nucleoplasm]: symbol species_165529; UniProt O14980 XPO1; Reactome R-HSA-165529; Reactome R-MMU-9769779; Reactome R-RNO-165529; Reactome R-CFA-165529; Reactome R-BTA-165529; Reactome R-SSC-165529; Reactome R-DRE-165529. Derived from a Reactome EntityWithAccessionedSequence. This is a protein
- H+ [cytosol]: symbol species_70106; CHEBI:15378; Reactome R-ALL-70106. Derived from a Reactome SimpleEntity. This is a small compound
- Importin [cytosol]: symbol species_1176060; Reactome R-HSA-1176060; UniProt O15131 KPNA5; UniProt P52294 KPNA1; UniProt O00629 KPNA4; UniProt P52292 KPNA2; UniProt A9QM74 KPNA7; UniProt O00505 KPNA3; UniProt Q14974 KPNB1. Derived from a Reactome DefinedSet. This is a list of alternative entities, any of which can perform the given function
- Influenza A dsRNA intermediate form [cytosol]: symbol species_6790580; Reactome R-FLU-6790580. Derived from a Reactome GenomeEncodedEntity. A peptide or polynucleotide whose sequence is unknown and thus cannot be linked to external sequence databases or used for orthology inference
- Initiated vRNA Transcription Complex [nucleoplasm]: symbol species_192756; Reactome R-FLU-192756; UniProt P03431 PB1; CHEBI:17825; UniProt P03466 NP; UniProt P03433 PA; UniProt P03428 PB2. Derived from a Reactome Complex. Here is Reactomes nested structure for this complex: (AF389116, AF389115, AF389122, AF389117, AF389119, AF389121, P03431, AF389120, AF389118, 17825, 24xP03466, P03433, P03428). Reactome uses a nested structure for complexes, which cannot be fully represented in SBML Level 3 Version 1 core Viral RNA bound by polymerase PB1-PB2-PA subunits, primed by a 5' end cap cleaved from a host mRNA, and the second ribonucleotide (a G) complementary to a the vRNA second position (a C, Beaton, 1981; Krug, 1981; Li, 2001).
- Clathrin [plasma membrane]: symbol species_177482; Reactome R-HSA-177482; UniProt Q00610 CLTC; UniProt P09496 CLTA; Reactome R-MMU-177482; Reactome R-RNO-177482; Reactome R-CFA-177482; Reactome R-BTA-177482; Reactome R-SSC-177482. Derived from a Reactome Complex. Here is Reactomes nested structure for this complex: (3xQ00610, 3xP09496). Reactome uses a nested structure for complexes, which cannot be fully represented in SBML Level 3 Version 1 core
- Large latent complex of TGFB1 [plasma membrane]: symbol species_6791037; Reactome R-HSA-6791037; UniProt P01137 TGFB1. Derived from a Reactome Complex. Here is Reactomes nested structure for this complex: (2xP01137). Reactome uses a nested structure for complexes, which cannot be fully represented in SBML Level 3 Version 1 core
- Ribonucleoprotein (RNP) Complex [nucleoplasm]: symbol species_188846; Reactome R-FLU-188846; UniProt P03431 PB1; UniProt P03433 PA; UniProt P03466 NP; UniProt P03428 PB2. Derived from a Reactome Complex. Here is Reactomes nested structure for this complex: (AF389116, AF389115, AF389122, AF389117, AF389119, AF389121, 45xP03431, AF389120, AF389118, 45xP03433, 1000xP03466, 45xP03428). Reactome uses a nested structure for complexes, which cannot be fully represented in SBML Level 3 Version 1 core
- HSP90AA1 [cytosol]: symbol species_192864; UniProt P07900 HSP90AA1; Reactome R-HSA-192864; Reactome R-MMU-192864; Reactome R-RNO-192864; Reactome R-CFA-192864; Reactome R-BTA-192864; Reactome R-SSC-192864; Reactome R-SSC-192864-2. Derived from a Reactome EntityWithAccessionedSequence. This is a protein
- PB1-F2: ANT 3 Complex [mitochondrial inner membrane]: symbol species_169235; Reactome R-HSA-169235; UniProt P0C0U1 PB1; UniProt P12236 SLC25A6. Derived from a Reactome Complex. Here is Reactomes nested structure for this complex: (P0C0U1, P12236). Reactome uses a nested structure for complexes, which cannot be fully represented in SBML Level 3 Version 1 core
- Glycosylated, palmitylated and folded HA trimer:Lipid Raft Complex [plasma membrane]: symbol species_195755; Reactome R-FLU-195755; UniProt P03452 HA. Derived from a Reactome Complex. Here is Reactomes nested structure for this complex: (3xP03452). Reactome uses a nested structure for complexes, which cannot be fully represented in SBML Level 3 Version 1 core
- PB1 [nucleoplasm]: symbol species_188843; UniProt P03431 PB1; Reactome R-FLU-188843. Derived from a Reactome EntityWithAccessionedSequence. This is a protein
- Ribonucleoprotein (RNP) Complex [cytosol]: symbol species_188849; Reactome R-FLU-188849; UniProt P03431 PB1; UniProt P03433 PA; UniProt P03466 NP; UniProt P03428 PB2. Derived from a Reactome Complex. Here is Reactomes nested structure for this complex: (AF389116, AF389115, AF389122, AF389117, AF389119, AF389121, 45xP03431, AF389120, AF389118, 45xP03433, 1000xP03466, 45xP03428). Reactome uses a nested structure for complexes, which cannot be fully represented in SBML Level 3 Version 1 core
- Mature intronless transcript derived mRNA with m7G cap removed [nucleoplasm]: symbol species_193039; Reactome R-ALL-193039. Derived from a Reactome OtherEntity. Entities that we are unable or unwilling to describe in chemical detail and cannot be put in any other class. Can be used to represent complex structures in the cell that take part in a reaction but which we cannot or do not want to define molecularly, e.g. cell membrane, Holliday structure A mature mRNA that has been 3' cleaved, subsequently polyadenylated, and a m7G 5' cap. The m7G has been removed or snatched. This product was derived from an intronless transcript.
- vRNP:M1 for Export [nucleoplasm]: symbol species_192906; Reactome R-FLU-192906; UniProt P03433 PA; UniProt P03466 NP; UniProt P03431 PB1; UniProt P03485 M; UniProt P03428 PB2. Derived from a Reactome Complex. Here is Reactomes nested structure for this complex: (AF389116, AF389115, AF389122, AF389121, AF389120, AF389118, 8xP03433, 24xP03466, AF389117, AF389119, 8xP03431, 8xP03485, 8xP03428). Reactome uses a nested structure for complexes, which cannot be fully represented in SBML Level 3 Version 1 core
- Influenza A Viral Particle [extracellular region]: symbol species_195941; Reactome R-FLU-195941; UniProt P06821 M; UniProt P03468 NA; UniProt P03433 PA; UniProt P03466 NP; UniProt P03452 HA; UniProt P03508 NS; UniProt P03431 PB1. Derived from a Reactome Complex. Here is Reactomes nested structure for this complex: (AF389116, 240xP06821, AF389115, AF389122, 400xP03468, AF389121, AF389120, AF389118, 45xP03433, 1000xP03466, 3000xP03452, 165xP03508, AF389117, AF389119, 45xP03431, 3000xP03485, 45xP03428). Reactome uses a nested structure for complexes, which cannot be fully represented in SBML Level 3 Version 1 core
- DNAJC3 [cytosol]: symbol species_448199; UniProt Q13217 DNAJC3; Reactome R-HSA-448199; Reactome R-MMU-448199; Reactome R-RNO-448199; Reactome R-CFA-448199; Reactome R-BTA-448199; Reactome R-SSC-448199; Reactome R-DRE-448199. Derived from a Reactome EntityWithAccessionedSequence. This is a protein
- Segment 7 RNP [cytosol]: symbol species_195939; Reactome R-FLU-195939; UniProt P03508 NS; UniProt P03431 PB1; UniProt P03433 PA; UniProt P03485 M; UniProt P03466 NP; UniProt P03428 PB2. Derived from a Reactome Complex. Here is Reactomes nested structure for this complex: (P03508, P03431, AF389121, P03433, P03485, 3xP03466, P03428). Reactome uses a nested structure for complexes, which cannot be fully represented in SBML Level 3 Version 1 core
- palmitylated M2 Tetramer [plasma membrane]: symbol species_195732; Reactome R-FLU-195732; UniProt P06821 M. Derived from a Reactome Complex. Here is Reactomes nested structure for this complex: (4xP06821). Reactome uses a nested structure for complexes, which cannot be fully represented in SBML Level 3 Version 1 core
- M2 Tetramer [endocytic vesicle membrane]: symbol species_195794; Reactome R-FLU-195794; UniProt P06821 M. Derived from a Reactome Complex. Here is Reactomes nested structure for this complex: (4xP06821). Reactome uses a nested structure for complexes, which cannot be fully represented in SBML Level 3 Version 1 core
- SLC25A6 [mitochondrial inner membrane]: symbol species_49745; UniProt P12236 SLC25A6; Reactome R-HSA-49745; Reactome R-CFA-49745; Reactome R-BTA-49745; Reactome R-SSC-49745; Reactome R-DRE-49743-3; Reactome R-XTR-49743; Reactome R-GGA-49745. Derived from a Reactome EntityWithAccessionedSequence. This is a protein
- Glycosylated and folded HA [endoplasmic reticulum membrane]: symbol species_195809; UniProt P03452 HA; Reactome R-FLU-195809. Derived from a Reactome EntityWithAccessionedSequence. This is a protein
- Gycosylated NA Tetramer [plasma membrane]: symbol species_195728; Reactome R-FLU-195728; UniProt P03468 NA. Derived from a Reactome Complex. Here is Reactomes nested structure for this complex: (4xP03468). Reactome uses a nested structure for complexes, which cannot be fully represented in SBML Level 3 Version 1 core
- vRNP:M1:NEP:NP [cytosol]: symbol species_192768; Reactome R-FLU-192768; UniProt P03433 PA; UniProt P03466 NP; UniProt P03508 NS; UniProt P03431 PB1; UniProt P03485 M; UniProt P03428 PB2. Derived from a Reactome Complex. Here is Reactomes nested structure for this complex: (AF389116, AF389115, AF389122, AF389121, AF389120, AF389118, 8xP03433, 24xP03466, 8xP03508, AF389117, AF389119, 8xP03431, 8xP03485, 8xP03428). Reactome uses a nested structure for complexes, which cannot be fully represented in SBML Level 3 Version 1 core
- Segment 1 RNP [cytosol]: symbol species_195947; Reactome R-FLU-195947; UniProt P03508 NS; UniProt P03431 PB1; UniProt P03433 PA; UniProt P03485 M; UniProt P03466 NP; UniProt P03428 PB2. Derived from a Reactome Complex. Here is Reactomes nested structure for this complex: (AF389115, P03508, P03431, P03433, P03485, 3xP03466, P03428). Reactome uses a nested structure for complexes, which cannot be fully represented in SBML Level 3 Version 1 core
- Glycosylated NA [endoplasmic reticulum membrane]: symbol species_195815; UniProt P03468 NA; Reactome R-FLU-195815. Derived from a Reactome EntityWithAccessionedSequence. This is a protein
- Host Derived Lipid Bilayer Membrane Rich In Sphingolipids And Cholesterol [plasma membrane]: symbol species_169703; Reactome R-ALL-169703. Derived from a Reactome OtherEntity. Entities that we are unable or unwilling to describe in chemical detail and cannot be put in any other class. Can be used to represent complex structures in the cell that take part in a reaction but which we cannot or do not want to define molecularly, e.g. cell membrane, Holliday structure
- Viral Proteins [endoplasmic reticulum membrane] [endoplasmic reticulum membrane]: symbol species_2168084; Reactome R-FLU-2168084; UniProt P03468 NA; UniProt P03452 HA. Derived from a Reactome Complex. Here is Reactomes nested structure for this complex: (P03468, P03452). Reactome uses a nested structure for complexes, which cannot be fully represented in SBML Level 3 Version 1 core
- M2 [endoplasmic reticulum membrane]: symbol species_195756; UniProt P06821 M; Reactome R-FLU-195756. Derived from a Reactome EntityWithAccessionedSequence. This is a protein
- NS1:viral dsRNA Complex [cytosol]: symbol species_169075; Reactome R-FLU-169075; UniProt P03496 NS. Derived from a Reactome Complex. Here is Reactomes nested structure for this complex: (2xP03496). Reactome uses a nested structure for complexes, which cannot be fully represented in SBML Level 3 Version 1 core
- NS1 dimer [cytosol]: symbol species_169143; Reactome R-FLU-169143; UniProt P03496 NS. Derived from a Reactome Complex. Here is Reactomes nested structure for this complex: (2xP03496). Reactome uses a nested structure for complexes, which cannot be fully represented in SBML Level 3 Version 1 core
- cRNP [nucleoplasm]: symbol species_192682; Reactome R-FLU-192682; UniProt P03466 NP. Derived from a Reactome Complex. Here is Reactomes nested structure for this complex: (24xP03466). Reactome uses a nested structure for complexes, which cannot be fully represented in SBML Level 3 Version 1 core Extended cRNA complexed with viral NP and trimeric polymerase.
- vRNA (Genomic):NP Complex [nucleoplasm]: symbol species_193302; Reactome R-FLU-193302; UniProt P03466 NP. Derived from a Reactome Complex. Here is Reactomes nested structure for this complex: (AF389116, AF389115, AF389122, AF389117, AF389119, AF389121, AF389120, AF389118, 24xP03466). Reactome uses a nested structure for complexes, which cannot be fully represented in SBML Level 3 Version 1 core
- Acidified Influenza A Viral Particle Docked At The Endocytic Vesicle Membrane With An Open Pore [endocytic vesicle membrane]: symbol species_189177; Reactome R-FLU-189177; UniProt P06821 M; UniProt P03468 NA; CHEBI:15378; UniProt P03433 PA; UniProt P03466 NP; UniProt P03452 HA; UniProt P03508 NS. Derived from a Reactome Complex. Here is Reactomes nested structure for this complex: (240xP06821, AF389116, AF389115, 400xP03468, AF389122, 15378, AF389121, AF389120, AF389118, 45xP03433, 1000xP03466, 3000xP03452, 165xP03508, AF389117, AF389119, 45xP03431, 3000xP03485, 45xP03428). Reactome uses a nested structure for complexes, which cannot be fully represented in SBML Level 3 Version 1 core
- Sialic Acid Bound Influenza A Viral Particle [plasma membrane] [plasma membrane]: symbol species_188954; Reactome R-FLU-188954; UniProt P06821 M; UniProt P03468 NA; UniProt P03433 PA; UniProt P03466 NP; CHEBI:26667; UniProt P03452 HA; UniProt P03508 NS. Derived from a Reactome Complex. Here is Reactomes nested structure for this complex: (AF389116, 240xP06821, AF389115, AF389122, 400xP03468, AF389121, AF389120, AF389118, 45xP03433, 1000xP03466, 26667, 3000xP03452, 165xP03508, AF389117, AF389119, 45xP03431, 3000xP03485, 45xP03428). Reactome uses a nested structure for complexes, which cannot be fully represented in SBML Level 3 Version 1 core
- Segment 2 RNP [cytosol]: symbol species_195950; Reactome R-FLU-195950; UniProt P03508 NS; UniProt P03431 PB1; UniProt P03433 PA; UniProt P03485 M; UniProt P03466 NP; UniProt P03428 PB2. Derived from a Reactome Complex. Here is Reactomes nested structure for this complex: (AF389116, P03508, P03431, P03433, P03485, 3xP03466, P03428). Reactome uses a nested structure for complexes, which cannot be fully represented in SBML Level 3 Version 1 core
- M2 mRNA [cytosol]: symbol species_192914; Reactome R-FLU-192914. Derived from a Reactome EntityWithAccessionedSequence. This is a protein
- PB2 [nucleoplasm]: symbol species_188857; UniProt P03428 PB2; Reactome R-FLU-188857. Derived from a Reactome EntityWithAccessionedSequence. This is a protein
- KPNB1 [nucleoplasm]: symbol species_180714; UniProt Q14974 KPNB1; Reactome R-HSA-180714; Reactome R-MMU-180714; Reactome R-RNO-180714; Reactome R-CFA-180714; Reactome R-BTA-180714; Reactome R-SSC-180714; Reactome R-XTR-180714. Derived from a Reactome EntityWithAccessionedSequence. This is a protein
- RNP:Karyopherin alpha:Karyopherin beta complex [cytosol]: symbol species_188853; Reactome R-HSA-188853; UniProt P03433 PA; UniProt P03466 NP; UniProt P03431 PB1; UniProt P52294 KPNA1; UniProt Q14974 KPNB1; UniProt P03428 PB2. Derived from a Reactome Complex. Here is Reactomes nested structure for this complex: (AF389116, AF389115, AF389122, AF389121, AF389120, AF389118, 45xP03433, 1000xP03466, AF389117, AF389119, 45xP03431, P52294, Q14974, 45xP03428). Reactome uses a nested structure for complexes, which cannot be fully represented in SBML Level 3 Version 1 core
- Glycosylated and folded HA trimer [endocytic vesicle membrane]: symbol species_195803; Reactome R-FLU-195803; UniProt P03452 HA. Derived from a Reactome Complex. Here is Reactomes nested structure for this complex: (3xP03452). Reactome uses a nested structure for complexes, which cannot be fully represented in SBML Level 3 Version 1 core
- Glycosylated NA Tetramer [Golgi membrane]: symbol species_195724; Reactome R-FLU-195724; UniProt P03468 NA. Derived from a Reactome Complex. Here is Reactomes nested structure for this complex: (4xP03468). Reactome uses a nested structure for complexes, which cannot be fully represented in SBML Level 3 Version 1 core